smc3 (ZFIN:ZDB-GENE-030131-3196)
Organism: Danio rerio
Type: Gene Ontology causal activity model

Annotated activities:
- smc3 acts causally upstream of or within mitotic sister chromatid cohesion [mutant phenotype: PMID 17567667]